Curated chemical-gene interactions, Comparative Toxicogenomics Database
Organism: Homo sapiens

Interactions in context:
- SRD5A2 gene SNP results in decreased abundance of the compound (PMID 17136762)
- UGT2B15 protein results in increased abundance of the compound (PMID 7835232)
- UGT2B15 protein SNP results in increased abundance of the compound (PMID 12386133)

Compound: androstane-3,17-diol glucuronide (MeSH C028895)
